1-nitrosopyrene
Cricetulus griseus, Comparative Toxicogenomics Database, MeSH C044707

1-nitrosopyrene results in increased mutagenesis of gene:
- HPRT1 (PMID 1541256)
